Organism: Homo sapiens
Source: PhosphoSitePlus regulatory sites

Modified sites with a known effect (3):
- S300 phosphorylation: GDWLRVIsKKTKEEV | function: activity, inhibited | process: neural plasticity | PMID 33006141
- S333 phosphorylation: KETRRRLsVEIYDKF | function: activity, inhibited | process: neural plasticity | PMID 33006141
- S348 phosphorylation: KETRRRLsVEIYDKF | function: activity, inhibited | note: current reduced by phosphorylation; lidocaine- treated cells | PMID 19622790; 22726831

Protein: KCNK2 (potassium two pore domain channel subfamily K member 2)
Protein type: Channel, potassium; Membrane protein, integral; Membrane protein, multi-pass
UniProt: O95069
